Fatty acid metabolism in Macaca mulatta (Rhesus macaque)

Class: Lipid metabolism

Member: Cytochrome P450 1A1, gene CYP1A1, UniProt Q6GUR1, EC 1.14.14.1, 4.2.1.152
  an alcohol + oxidized [NADPH--hemoprotein reductase] + H2O + H(+) => an organic molecule + reduced [NADPH--hemoprotein reductase] + O2 [RHEA:17149]
  estrone + reduced [NADPH--hemoprotein reductase] + O2 => 2-hydroxyestrone + oxidized [NADPH--hemoprotein reductase] + H2O + H(+) [RHEA:47208]
  estrone + reduced [NADPH--hemoprotein reductase] + O2 => 4-hydroxyestrone + oxidized [NADPH--hemoprotein reductase] + H2O + H(+) [RHEA:47292]
  estrone + reduced [NADPH--hemoprotein reductase] + O2 => 6alpha-hydroxyestrone + oxidized [NADPH--hemoprotein reductase] + H2O + H(+) [RHEA:47308]
  estrone + reduced [NADPH--hemoprotein reductase] + O2 => 15alpha-hydroxyestrone + oxidized [NADPH--hemoprotein reductase] + H2O + H(+) [RHEA:47312]
  estrone + reduced [NADPH--hemoprotein reductase] + O2 => 16alpha-hydroxyestrone + oxidized [NADPH--hemoprotein reductase] + H2O + H(+) [RHEA:47204]
  17beta-estradiol + reduced [NADPH--hemoprotein reductase] + O2 => 2-hydroxy-17beta-estradiol + oxidized [NADPH--hemoprotein reductase] + H2O + H(+) [RHEA:47212]
  17beta-estradiol + reduced [NADPH--hemoprotein reductase] + O2 => 4-hydroxy-17beta-estradiol + oxidized [NADPH--hemoprotein reductase] + H2O + H(+) [RHEA:47280]
  17beta-estradiol + reduced [NADPH--hemoprotein reductase] + O2 => 6alpha-hydroxy-17beta-estradiol + oxidized [NADPH--hemoprotein reductase] + H2O + H(+) [RHEA:47284]
  17beta-estradiol + reduced [NADPH--hemoprotein reductase] + O2 => 7alpha-hydroxy-17beta-estradiol + oxidized [NADPH--hemoprotein reductase] + H2O + H(+) [RHEA:47288]
  17beta-estradiol + reduced [NADPH--hemoprotein reductase] + O2 => 15alpha-hydroxy-17beta-estradiol + oxidized [NADPH--hemoprotein reductase] + H2O + H(+) [RHEA:47276]
  (5Z,8Z,11Z)-eicosatrienoate + reduced [NADPH--hemoprotein reductase] + O2 => 19-hydroxy-(5Z,8Z,11Z)-eicosatrienoate + oxidized [NADPH--hemoprotein reductase] + H2O + H(+) [RHEA:50076]
  (5Z,8Z,11Z,14Z)-eicosatetraenoate + reduced [NADPH--hemoprotein reductase] + O2 => 16-hydroxy-(5Z,8Z,11Z,14Z)-eicosatetraenoate + oxidized [NADPH--hemoprotein reductase] + H2O + H(+) [RHEA:49972]
  (5Z,8Z,11Z,14Z)-eicosatetraenoate + reduced [NADPH--hemoprotein reductase] + O2 => 17-hydroxy-(5Z,8Z,11Z,14Z)-eicosatetraenoate + oxidized [NADPH--hemoprotein reductase] + H2O + H(+) [RHEA:49968]
  (5Z,8Z,11Z,14Z)-eicosatetraenoate + reduced [NADPH--hemoprotein reductase] + O2 => 18-hydroxy-(5Z,8Z,11Z,14Z)-eicosatetraenoate + oxidized [NADPH--hemoprotein reductase] + H2O + H(+) [RHEA:39811]
  (5Z,8Z,11Z,14Z)-eicosatetraenoate + reduced [NADPH--hemoprotein reductase] + O2 => 19-hydroxy-(5Z,8Z,11Z,14Z)-eicosatetraenoate + oxidized [NADPH--hemoprotein reductase] + H2O + H(+) [RHEA:39759]
  (5Z,8Z,11Z,14Z,17Z)-eicosapentaenoate + reduced [NADPH--hemoprotein reductase] + O2 => 19-hydroxy-(5Z,8Z,11Z,14Z,17Z)-eicosapentaenoate + oxidized [NADPH--hemoprotein reductase] + H2O + H(+) [RHEA:39787]
  (5Z,8Z,11Z,14Z)-eicosatetraenoate + reduced [NADPH--hemoprotein reductase] + O2 => (8R,9S)-epoxy-(5Z,11Z,14Z)-eicosatrienoate + oxidized [NADPH--hemoprotein reductase] + H2O + H(+) [RHEA:49884]
  (5Z,8Z,11Z,14Z)-eicosatetraenoate + reduced [NADPH--hemoprotein reductase] + O2 => (11R,12S)-epoxy-(5Z,8Z,14Z)-eicosatrienoate + oxidized [NADPH--hemoprotein reductase] + H2O + H(+) [RHEA:49880]
  (5Z,8Z,11Z,14Z)-eicosatetraenoate + reduced [NADPH--hemoprotein reductase] + O2 => (14S,15R)-epoxy-(5Z,8Z,11Z)-eicosatrienoate + oxidized [NADPH--hemoprotein reductase] + H2O + H(+) [RHEA:49856]
  (5Z,8Z,11Z,14Z)-eicosatetraenoate + reduced [NADPH--hemoprotein reductase] + O2 => (14R,15S)-epoxy-(5Z,8Z,11Z)-eicosatrienoate + oxidized [NADPH--hemoprotein reductase] + H2O + H(+) [RHEA:49860]
  (5Z,8Z,11Z,14Z,17Z)-eicosapentaenoate + reduced [NADPH--hemoprotein reductase] + O2 => (17R,18S)-epoxy-(5Z,8Z,11Z,14Z)-eicosatetraenoate + oxidized [NADPH--hemoprotein reductase] + H2O + H(+) [RHEA:39779]
  (4Z,7Z,10Z,13Z,16Z,19Z)-docosahexaenoate + reduced [NADPH--hemoprotein reductase] + O2 => (19S,20R)-epoxy-(4Z,7Z,10Z,13Z,16Z)-docosapentaenoate + oxidized [NADPH--hemoprotein reductase] + H2O + H(+) [RHEA:52124]
  (4Z,7Z,10Z,13Z,16Z,19Z)-docosahexaenoate + reduced [NADPH--hemoprotein reductase] + O2 => (19R,20S)-epoxy-(4Z,7Z,10Z,13Z,16Z)-docosapentaenoate + oxidized [NADPH--hemoprotein reductase] + H2O + H(+) [RHEA:52120]
  all-trans-retinol + reduced [NADPH--hemoprotein reductase] + O2 => all-trans-retinal + oxidized [NADPH--hemoprotein reductase] + 2 H2O + H(+) [RHEA:42092]
  all-trans-retinal + reduced [NADPH--hemoprotein reductase] + O2 => all-trans-retinoate + oxidized [NADPH--hemoprotein reductase] + H2O + 2 H(+) [RHEA:42088]
  (13S)-hydroperoxy-(9Z,11E)-octadecadienoate => 13-oxo-(9Z,11E)-octadecadienoate + H2O [RHEA:48716]
  (12S)-hydroperoxy-(5Z,8Z,10E,14Z)-eicosatetraenoate => 12-oxo-(5Z,8Z,10E,14Z)-eicosatetraenoate + H2O [RHEA:37947]
  (15S)-hydroperoxy-(5Z,8Z,11Z,13E)-eicosatetraenoate => 15-oxo-(5Z,8Z,11Z,13E)-eicosatetraenoate + H2O [RHEA:48636]
  (5S)-hydroperoxy-(6E,8Z,11Z,14Z)-eicosatetraenoate => 5-oxo-(6E,8Z,11Z,14Z)-eicosatetraenoate + H2O [RHEA:48632]
  Cofactors: heme
  Location: Endoplasmic reticulum membrane; Peripheral membrane protein. Mitochondrion inner membrane; Peripheral membrane protein. Microsome membrane; Peripheral membrane protein. Cytoplasm
  Evidence for the pathway: by similarity
Member: Cytochrome P450 2E1, gene CYP2E1, UniProt Q6GUQ4, EC 1.14.14.1, 1.14.13.n7
  an organic molecule + reduced [NADPH--hemoprotein reductase] + O2 => an alcohol + oxidized [NADPH--hemoprotein reductase] + H2O + H(+) [RHEA:17149]
  (5Z,8Z,11Z)-eicosatrienoate + reduced [NADPH--hemoprotein reductase] + O2 => 19-hydroxy-(5Z,8Z,11Z)-eicosatrienoate + oxidized [NADPH--hemoprotein reductase] + H2O + H(+) [RHEA:50076]
  (5Z,8Z,11Z,14Z,17Z)-eicosapentaenoate + reduced [NADPH--hemoprotein reductase] + O2 => 19-hydroxy-(5Z,8Z,11Z,14Z,17Z)-eicosapentaenoate + oxidized [NADPH--hemoprotein reductase] + H2O + H(+) [RHEA:39787]
  (4Z,7Z,10Z,13Z,16Z,19Z)-docosahexaenoate + reduced [NADPH--hemoprotein reductase] + O2 => 21-hydroxy-(4Z,7Z,10Z,13Z,16Z,19Z)-docosahexaenoate + oxidized [NADPH--hemoprotein reductase] + H2O + H(+) [RHEA:50088]
  dodecanoate + reduced [NADPH--hemoprotein reductase] + O2 => 11-hydroxydodecanoate + oxidized [NADPH--hemoprotein reductase] + H2O + H(+) [RHEA:39751]
  tetradecanoate + reduced [NADPH--hemoprotein reductase] + O2 => 13-hydroxytetradecanoate + oxidized [NADPH--hemoprotein reductase] + H2O + H(+) [RHEA:50096]
  4-nitrophenol + NADPH + O2 + H(+) => 4-nitrocatechol + NADP(+) + H2O [RHEA:26205]
  Cofactors: heme
  Regulation: The omega-1 hydroxylase activity is stimulated by cytochrome b5.
  Location: Endoplasmic reticulum membrane; Peripheral membrane protein. Microsome membrane; Peripheral membrane protein. Mitochondrion inner membrane; Peripheral membrane protein
  Evidence for the pathway: by similarity
